Automatic matches of the figure's words to Homo sapiens gene names (unchecked): PIK3CA, PIK3CB, PIK3CD, PIK3CG, PIK3R3, PIK3R4, PIK3R5, PIK3R6, PIK3R1, PIK3R2, EPHB2, MAPK1, MAPK3, NFKB1, MSC

Caption: The proposed mechanisms by which GHRH agonists (JI-38, MR-356 & MR-409) in ameliorating acute myocardial infarction (AMI)-induced cardiac dysfunction and injury. GHRH agonists bind to GHRH receptors in cardiomyocyte to activate PI3K and ERK1/2 pathway. This activation inhibits cardiomyocyte apoptosis and nuclear factor κB (NFκB) inflammatory pathway, reducing reactive oxygen species (ROS) generation, and improving AMI-induced mitochondrial dysfunction. Furthermore, GHRH agonists can also promote cardiac repair through multiple mechanisms involving mesenchymal stem cells (MSCs). These include:1) enhanced MSC-mediated angiogenesis via upregulation of vascular endothelial growth factor (VEGF); 2) stimulating MSC differentiation into functional cardiomyocytes; and 3) promotion of endogenous cardiomyocyte proliferation. Together, these mechanisms synergistically contribute to structural and functional cardiac recovery post-injury
Paper: Therapeutic potential of growth hormone-releasing hormone analogues in cardiovascular and cerebrovascular diseases: mechanisms and preclinical evidence. Hao-Lin Ren, et al. Front Pharmacol. 2026 May 28;17(NA). PMC13253728, F3
Pathway figure: Proposed mechanisms by which GHRH agonists (JI-38, MR-356 & MR-409) in ameliorating acute myocardial infarction (AMI)-induced cardiac dysfunction and injury
